Pathway figure: New Strategies for Biocontrol of Bacterial Toxins and Virulence: Focusing on Quorum-Sensing Interference and Biofilm Inhibition
Paper: New Strategies for Biocontrol of Bacterial Toxins and Virulence: Focusing on Quorum-Sensing Interference and Biofilm Inhibition. Hua Zhang, et al. Toxins (Basel). 2023 Sep;15(9):570. PMC10536320, F4
Candidate Homo sapiens genes, from OCR of the figure and alias matching: DNAI7, LAS1L, LAT2, DPYD, IGKV2D-19, XS, AGTR2, PGR-AS1, ERVK-9, ERVK-11, ERVK-19

Caption: (A) The supernatant of lactic acid bacteria inhibits quorum sensing in Pseudomonas aeruginosa. The QS systems involve the signal synthases LasI and the receptors LasR in P. aeruginosa. The Las systems employ acyl-homoserine lactones (AHL), which are autoinducer signaling molecules. The Las system controls pyochelin, elastase, and virulence factors. (B) The lipopeptide produced by Bacillus subtilis affected the quorum-sensing (QS) system in S. aureus via regulation of the auto inducer 2 (AI-2). The QS systems involve the signal synthases LuxS and the AI-2 receptors in S. aureus. AI-2 derived from DPD (4,5-dihydroxy-2,3-pentanedione) synthesized by LuxS synthase in the S-adenosyl-methionine (SAM) recycling pathway.
